Biotin biosynthesis in Staphylococcus aureus (strain JH9)

Class: Cofactor biosynthesis

Sub-pathway: biotin from 7,8-diaminononanoate
Step 2 of 2: Biotin synthase, gene bioB (SaurJH9_2451), UniProt A5IVK5, EC 2.8.1.6
  (4R,5S)-dethiobiotin + (sulfur carrier)-SH + 2 reduced [2Fe-2S]-[ferredoxin] + 2 S-adenosyl-L-methionine = (sulfur carrier)-H + biotin + 2 5'-deoxyadenosine + 2 L-methionine + 2 oxidized [2Fe-2S]-[ferredoxin] [RHEA:22060]
  Cofactors: [4Fe-4S] cluster, [2Fe-2S] cluster
  Evidence for the pathway: by sequence model
